Pathway figure: Role of Srs2 in the promotion of PRR
Paper: Multifunctional roles of Saccharomyces cerevisiae Srs2 protein in replication, recombination and repair. Hengyao Niu, et al. FEMS Yeast Res. 2017 Mar;17(2):fow111. PMC5399913, Figure 1
Possible Homo sapiens genes, matched automatically to the figure's text: RAD51, SRS2, PCNA, RAD18

Caption: Role of Srs2 in the promotion of PRR. PCNA interacts with DNA polymerases to facilitate processive leading and lagging strand DNA synthesis. DNA replication can stall when a DNA lesion is encountered, and exposure of excess single-stranded DNA may lead to Rad51-dependent salvage recombination events. Sumoylation of PCNA at K164 and K127 by Ubc9 and Siz1 recruits Srs2 helicase, which actively dismantles Rad51 filament on the single-stranded DNA and antagonizes HR. Replication fork stalling also triggers monoubiquitylation of PCNA in a manner that depends on Rad6 and Rad18. Monoubiquitylated PCNA recruits translesion DNA polymerases to bypass the DNA lesion through translesion synthesis pathway (TLS). The Ubc13-Mms2-Rad5 E2 and E3 ensemble can further polyubiquitylate PCNA, which activates template switching and error-free lesion bypass.
